MNXR167353: protein O-mannose beta-1,3-N-acetylgalactosaminyltransferase

Reaction: 3-O-[beta-D-GalNAc-(1->3)-beta-D-GlcNAc-(1->4)-alpha-D-Man]-L-Thr-[protein] (MNXM1090623) + UDP (MNXM1102128) = 3-O-(N-acetyl-beta-D-glucosaminyl-(1->4)-alpha-D-mannosyl)-L-threonyl-[protein] (MNXM1090679) + UDP-N-acetyl-alpha-D-galactosamine (MNXM1100890)
Not balanced or not checked.
Compounds:
- 3-O-[beta-D-GalNAc-(1->3)-beta-D-GlcNAc-(1->4)-alpha-D-Man]-L-Thr-[protein] (MNXM1090623; rheaG:13308)
- UDP (MNXM1102128; chebi:58223), C9H11N2O12P2, charge -3, SMILES O=C1C=CN([C@@H]2O[C@H](COP(=O)([O-])OP(=O)([O-])[O-])[C@@H](O)[C@H]2O)C(=O)N1
- 3-O-(N-acetyl-beta-D-glucosaminyl-(1->4)-alpha-D-mannosyl)-L-threonyl-[protein] (MNXM1090679; rheaG:13618)
- UDP-N-acetyl-alpha-D-galactosamine (MNXM1100890; chebi:67138), C17H25N3O17P2, charge -2, SMILES CC(=O)N[C@H]1[C@@H](OP(=O)([O-])OP(=O)([O-])OC[C@H]2O[C@@H](N3C=CC(=O)NC3=O)[C@H](O)[C@@H]2O)O[C@H](CO)[C@H](O)[C@@H]1O
EC numbers: 2.4.1.313 (protein O-mannose beta-1,3-N-acetylgalactosaminyltransferase)

The same reaction in each source database:
- Rhea 37667: 3-O-(N-acetyl-beta-D-glucosaminyl-(1->4)-alpha-D-mannosyl)-L-threonyl-[protein] + UDP-N-acetyl-alpha-D-galactosamine = 3-O-[beta-D-GalNAc-(1->3)-beta-D-GlcNAc-(1->4)-alpha-D-Man]-L-Thr-[protein] + UDP + H(+)
